Cd3d-Cd3g-Cd3e-Cd247 complex
Mus musculus, CORUM

Functions: signaling; T cell differentiation; plasma membrane
Purification: coimmunoprecipitation
Reference: PMID 9218590

Subunits (4):
- Cd3g (CD3 antigen, gamma polypeptide): T-cell surface glycoprotein CD3 gamma chain 
- Cd247 (CD247 antigen): T-cell surface glycoprotein CD3 zeta chain
- Cd3e (CD3 antigen, epsilon polypeptide): T-cell surface glycoprotein CD3 epsilon chain 
- Cd3d (CD3 antigen, delta polypeptide): T-cell surface glycoprotein CD3 delta chain
